Automatic matches of the figure's words to Homo sapiens gene names (unchecked): CYP2C9, UGT1A1, UGT1A3, UGT2B7, CYP2D6, CYP3A4

Caption: Metabolic pathway for pitavastatin. Involvement of CYP2C9 is minimal. It is rapidly glucuronized by uridine diphosphate-glucuronyl transferase (UGT) and then converted to a lactone form which is inactive.
Paper: Pitavastatin: evidence for its place in treatment of hypercholesterolemia. Peter Alagona. Core Evid. 2010;5:91-105. PMC3065553, F5
Pathway figure: Metabolic pathway for pitavastatin
